dexamethasone 21-methanesulfonate
Mus musculus, Comparative Toxicogenomics Database, MeSH C031710

Dexamethasone 21-methanesulfonate affects the metabolism of protein:
- Keap1 (PMID 18785192)

Dexamethasone 21-methanesulfonate binds to protein:
- Keap1 (PMID 15865434)

Interactions in context:
- Edetic Acid promotes the reaction [dexamethasone 21-methanesulfonate binds to KEAP1 protein] (PMID 15865434)
- Egtazic Acid promotes the reaction [dexamethasone 21-methanesulfonate binds to KEAP1 protein] (PMID 15865434)
- N,N,N',N'-tetrakis(2-pyridylmethyl)ethylenediamine promotes the reaction [dexamethasone 21-methanesulfonate binds to KEAP1 protein] (PMID 15865434)
- dexamethasone 21-methanesulfonate affects the localization of and results in increased activity of NFE2L2 protein (PMID 18785192)
